Organism: Xenopus laevis (African clawed frog)

Member: Dehydrogenase/reductase SDR family member 6, gene bdh2, UniProt Q3KPT7, EC 1.1.1.-, 1.1.1.30, 1.1.1.104
  cis-4-hydroxy-L-proline + NAD(+) = 4-oxo-L-proline + NADH + H(+) [RHEA:13601]
  (R)-3-hydroxybutanoate + NAD(+) = acetoacetate + NADH + H(+) [RHEA:20521]
  Location: Cytoplasm
  Evidence for the pathway: by similarity

Pathway: Siderophore biosynthesis in Xenopus laevis (African clawed frog).
